A drug group

[Class]
* Blood modifier agent
* DG01950  Antithrombotic agent
* DG01712  Antiplatelet agent
* DG01516  Thromboxane A2 synthase inhibitor

Name of this drug group: Ozagrel
KEGG drug group DG01256

[Members]
* D08327  Ozagrel (INN)
* D01683  Ozagrel hydrochloride hydrate (JAN)  <JP>
* D01684  Ozagrel sodium (JP18)  <JP>
